# trans-4-Hydroxy-L-proline:NAD+ 5-oxidoreductase
KEGG reaction R03291

Equation:
Hydroxyproline + NAD+ <=> L-1-Pyrroline-3-hydroxy-5-carboxylate + NADH + H+

Compounds:
- NAD+ (C00003, C21H28N7O14P2)
- NADH (C00004, C21H29N7O14P2)
- H+ (C00080, H)
- Hydroxyproline (C01157, C5H9NO3)
- L-1-Pyrroline-3-hydroxy-5-carboxylate (C04281, C5H7NO3)

Substrate-product pairs:
- NAD+ / NADH (RC00001)
- Hydroxyproline / L-1-Pyrroline-3-hydroxy-5-carboxylate (RC00054)

Pathways:
- Arginine and proline metabolism (map00330)
- Metabolic pathways (map01100)

Enzymes:
- pyrroline-5-carboxylate reductase (EC 1.5.1.2)

Orthologs:
- pyrroline-5-carboxylate reductase (proC, K00286): human PYCR2, PYCR1, PYCR3; budding yeast PRO3; Arabidopsis P5CR; E. coli proC
